sine oculis-binding protein
KEGG ortholog K27304
Symbol: SOBP

Diseases
- Syndromic autosomal recessive mental retardation (H01911)

Functional classification
- KEGG Orthology (KO) > Not Included in Pathway or Brite > Unclassified: signaling and cellular processes > Signaling proteins

Genes in model organisms
- Homo sapiens (human): SOBP
- Mus musculus (house mouse): Sobp
- Drosophila melanogaster (fruit fly): Sobp
- Rattus norvegicus (rat): Sobp
- Danio rerio (zebrafish): sobpb, sobpa

Cross-references
- GO: 0032184

References
- Birk E et al. SOBP is mutated in syndromic and nonsyndromic intellectual disability and is highly expressed in the brain limbic system. Am J Hum Genet 87:694-700 (2010) doi:10.1016/j.ajhg.2010.10.005
